EC 5.1.1.7: diaminopimelate epimerase (BRENDA) (part 2 of 2)
Reaction: LL-2,6-Diaminoheptanedioate = meso-diaminoheptanedioate

Protein in Priestia megaterium: studied in [Adams 1972, Withe 1969, Bartlett 1985, Chatterjee 1982]
Natural substrates and products in Priestia megaterium: LL-2,6-Diaminoheptanedioate -> ? (enzyme of Lys biosynthesis) [Chatterjee 1982]
Substrates and products in Priestia megaterium: LL-2,6-Diaminoheptanedioate -> meso-Diaminoheptanedioate [Adams 1972, Bartlett 1985, Chatterjee 1982]; LL-2,6-Diaminoheptanedioate -> meso-Diaminoheptanedioate (r, between 25°C and 45°C at pH 7.0, the equilibrium mixture contains 65% meso-isomer and 35% LL-isomer) [Withe 1969]
Activators (+) in Priestia megaterium: no pyridoxal phosphate requirement [Adams 1972]; pyridoxal phosphate does not stimulate [Withe 1969]; thiol compound (required for activity) [Withe 1969]; thiol compound (2,3-dimercaptopropan-1-ol is most effective) [Withe 1969]
Inhibitors (-) in Priestia megaterium: hydroxylamine (no inhibition) [Adams 1972]; no inhibition by deoxypyridioxine [Adams 1972]; Semicarbazide (no inhibition) [Adams 1972]
KM in Priestia megaterium: 6.7 mM for LL-diaminoheptanedioate (at 37°C) [Adams 1972, Withe 1969]; 100 mM for meso-diaminoheptanedioate (at 37°C) [Adams 1972, Withe 1969]
Specific activity in Priestia megaterium: 2.8 µmol/min/mg [Withe 1969]
pH optimum in Priestia megaterium: 6.5-8 [Adams 1972]; 6.5-8 (in both directions) [Withe 1969]
pH range in Priestia megaterium: 6-8.5 (pH 6: about 60% of maximal activity, pH 8.5: about 25% of maximal activity) [Adams 1972]
Temperature optimum in Priestia megaterium: 45 °C (the relative rates of epimerization of LL-diaminoheptanedioate at 25°C, 37°C and 45°C are 0.77:1.00:1.15) [Withe 1969]
Temperature range in Priestia megaterium: 25-45 °C (the relative rates of epimerization of LL-diaminoheptanedioate at 25°C, 37°C and 45°C are 0.77:1.00:1.15) [Withe 1969]
pH stability in Priestia megaterium: 5.5 (2°C, overnight, 0.1 mM 2,3-dimercaptopropan-1-ol, 20% loss of activity) [Withe 1969]; 8.5 (2°C, overnight, 0.1 mM 2,3-dimercaptopropan-1-ol, 70% loss of activity) [Withe 1969]

Protein in Kitasatospora setae: dapF1 (E4NI20) (gene dapF1; gene dapF1) [Miura 2013]
Natural substrates and products in Kitasatospora setae: LL-2,6-Diaminoheptanedioate <=> meso-Diaminoheptanedioate [Miura 2013]
Substrates and products in Kitasatospora setae: no activity with DD-2,6-diaminoheptanedioate. Development of a simple method using thin-layer chromatography, in methanol/water (64:36) and with ninhydrin detection, and chiral column chromatography to allow preparation of pure diaminopimelate isomers and detect products, respectively, overview [Miura 2013]
Inhibitors (-) in Kitasatospora setae: acetone (inactivation by 50% acetone) [Miura 2013]
Specific activity in Kitasatospora setae: 1.61 µmol/min/mg (purified recombinant His-tagged enzyme, substrate meso-diaminoheptanedioate, pH 6.8, 30°C) [Miura 2013]; 4.93 µmol/min/mg (purified recombinant His-tagged enzyme, substrate LL-2,6-diaminoheptanedioate, pH 6.8, 30°C) [Miura 2013]
Function in Kitasatospora setae: physiological function (diaminopimelate isomers are not only intermediates of the lysine biosynthesis diaminopimelate pathway but also essential components of bacterial peptidoglycan) [Miura 2013]
pH optimum in Kitasatospora setae: 6.8 (assay at) [Miura 2013]
Temperature optimum in Kitasatospora setae: 30 °C (assay at) [Miura 2013]
Organic solvents in Kitasatospora setae: Acetone (inactivation by 50% acetone) [Miura 2013]
Cloning in Kitasatospora setae: gene dapF1, expression of N-terminally His-tagged enzyme in Escherichia coli strain BL21(DE3)pLysS/pET15b [Miura 2013]
Purification in Kitasatospora setae: recombinant N-terminally His-tagged enzyme from Escherichia coli strain BL21(DE3)pLysS/pET15b by nickel affinity chromatography [Miura 2013]
Application in Kitasatospora setae: drug development (the enzme is an attractive target to facilitate development of antibacterial agents) [Miura 2013]
Names used in Kitasatospora setae: DAP epimerase [Miura 2013]; DapF [Miura 2013]

Protein in Acinetobacter baumannii: gene dapF [Park 2013]
Natural substrates and products in Acinetobacter baumannii: LL-2,6-Diaminoheptanedioate <=> meso-Diaminoheptanedioate [Park 2013]
Cofactors in Acinetobacter baumannii: the enzyme is independent of pyridoxal 5'-phosphate [Park 2013]
Function in Acinetobacter baumannii: evolution (the enzyme is a member of the pyridoxal 5'-phosphate-independent racemase family of enzymes) [Park 2013]; metabolism (meso-diaminopimelate is a biosynthetic precursor of L-lysine in bacteria) [Park 2013]; physiological function ((2R,6S)-2,6-diaminopimelic acid, i.e. meso-diaminopimelate, in the pentapeptide of cell wall peptidoglycan provides the attachment site for the inner or outer membrane to peptidoglycan) [Park 2013]
Subunits in Acinetobacter baumannii: x * 31100 [Park 2013]
Molecular weight in Acinetobacter baumannii: 31100 Da (x * 31100) [Park 2013]
Crystal structure in Acinetobacter baumannii: purified recombinant enzyme, hanging drop vapour diffusion method, mixing of 0.001 ml of 14 mg/ml protein in 20 mM HEPES, pH 7.0, 100 mM NaCl, and 5 mM DTT, with 0.001 ml of reservoir solution containing 2 M ammonium sulfate, 0.1 M sodium HEPES, pH 7.5, and 4.9-5.1% PEG 400, equilibration against reservoir solution, 25% v/v PEG 400 as a cryoprotectant, method optimization, X-ray diffraction structure determination and analysis at 1.9 A resolution [Park 2013]
Cloning in Acinetobacter baumannii: gene dapF, overexpression of N-terminally His6-tagged enzyme, cloned with a a thrombin cleavage site, in Escherichia coli strain SoluBL21 [Park 2013]
Purification in Acinetobacter baumannii: recombinant His6-tagged enzyme from Escherichia coli strain SoluBL21 by nickel affinity chromatography, tag cleavage by thrombin, another step of nickel affinity chromatography, ultrafiltration, and gel filtration [Park 2013]
Names used in Acinetobacter baumannii: DapF [Park 2013]

Protein in Chlamydia trachomatis: studied in [Liechti 2018]
Natural substrates and products in Chlamydia trachomatis: LL-2,6-Diaminoheptanedioate <=> meso-Diaminoheptanedioate [Liechti 2018]; Chlamydia trachomatis dapF encodes a bifunctional enzyme capable of both D-glutamate racemase, EC 5.1.1.3, and diaminopimelate epimerase activities. DAP and glutamate appear to be competitive substrates, indicating that they share an active site despite the racemase reaction requiring the pyridoxal 5'-phosphate cofactor [Liechti 2018]
Function in Chlamydia trachomatis: metabolism (diaminopimelate epimerase (DapF) catalyzes the final step in the synthesis of meso-diaminopimelate, an amino acid unique to peptidoglycan, and synthesizes D-glutamate, EC 5.1.1.3) [Liechti 2018]; the structure of Chlamydia DAP epimerase exhibits significant remodeling in the substrate-binding pocket, overview [Liechti 2018]
Cloning in Chlamydia trachomatis: gene dapF, sequence comparisons and phylogenetic analysis, Chlamydia trachomatis dapF restores growth in an Escherichia coli D-glutamate auxotroph strain WM335 also lacking endogenaous gene dapF, expression under the control of an arabinose-inducible promoter, the recombinant enzyme is capable of both DAP epimerase and D-glut racemase activities, DapFCT is also capable of racemizing D-Glu to L-Glu [Liechti 2018]
Names used in Chlamydia trachomatis: DapF [Liechti 2018]; DapFCT [Liechti 2018]

Protein in Zea mays: studied in [Tyagi 1982, Chatterjee 1994]
Natural substrates and products in Zea mays: LL-2,6-Diaminoheptanedioate -> ? (enzyme of the diaminopimelic acid pathway for biosynthesis of Lys) [Tyagi 1982]
Substrates and products in Zea mays: LL-2,6-Diaminoheptanedioate -> meso-Diaminoheptanedioate [Tyagi 1982, Chatterjee 1994]
Source tissue in Zea mays: leaf [Tyagi 1982]
Purification in Zea mays: partial [Tyagi 1982]

Protein in Mycobacterium tuberculosis H37Rv: H37Rv [Usha 2006]; dapF (P9WP19) [Usha 2008, Usha 2009]
Natural substrates and products in Mycobacterium tuberculosis H37Rv: LL-2,6-diaminoheptanedioate -> meso-diaminopimelate (stereo-inversion; product: the meso-isomer of diaminopimelic acid, a precursor of L-lysine, is a key component of the pentapeptide linker in bacterial peptidoglycan) [Usha 2009]
Substrates and products in Mycobacterium tuberculosis H37Rv: LL-2,6-Diaminoheptanedioate -> meso-Diaminoheptanedioate [Usha 2006]; meso-diaminoheptanedioate <=> LL-2,6-diaminoheptanedioate [Usha 2008]

Protein in Arabidopsis thaliana: DAPF (Q9LFG2) [Pillai 2009]
Substrates and products in Arabidopsis thaliana: ligand binding to a cleft between the two domains of the enzyme is accompanied by domain closure with strictly conserved cysteine residues, Cys99 and Cys254, positioned to perform acid/base catalysis via a carbanion stabilization mechanism on the stereogenic alpha-carbon atom of the amino acid. Stereochemical control in catalysis is achieved by means of a highly symmetric catalytic site that can accommodate both the L and D stereogenic centers of DAP at the proximal site, whereas specific interactions at the distal site require only the L configuration [Pillai 2009]
Inhibitors (-) in Arabidopsis thaliana: 2-(4-amino-4-carboxybutyl)-aziridine-2-carboxylate (substrate mimic, irreversible inhibition) [Pillai 2009]
Crystal structure in Arabidopsis thaliana: in complex with two different isomers of inhibitor 2-(4-amino-4-carboxybutyl)-aziridine-2-carboxylate, at 1.95 and 2.3 A resolution. Ligand binding to a cleft between the two domains of the enzyme is accompanied by domain closure with strictly conserved cysteine residues, Cys99 and Cys254, positioned to perform acid/base catalysis via a carbanion stabilization mechanism on the stereogenic alpha-carbon atom of the amino acid. Stereochemical control in catalysis is achieved by means of a highly symmetric catalytic site that can accommodate both the L and D stereogenic centers of DAP at the proximal site, whereas specific interactions at the distal site require only the L configuration [Pillai 2009]

Protein in Bacteria: studied in [Misono 1980]
Substrates and products in Bacteria: LL-2,6-Diaminoheptanedioate -> meso-Diaminoheptanedioate [Misono 1980]
Application in Bacteria: analysis (simple and sensitive spectrophotometric method for the determination of meso-alpha,epsilon-diaminopimelate with meso-2,6-diaminopimelate D-dehydrogenase and its application to the assay of diaminopimelate epimerase) [Misono 1980]

Protein in Bacillus subtilis: studied in [Weir 1989, Schrumpf 1991]
Substrates and products in Bacillus subtilis: LL-2,6-Diaminoheptanedioate -> meso-Diaminoheptanedioate [Weir 1989, Schrumpf 1991]
Application in Bacillus subtilis: analysis (a high-performance liquid chromatography method for the simultaneous assay of diaminopimelate epimerase and decarboxylase) [Weir 1989]

Protein in Kitasatospora setae KM-6054: dapF1 (E4NI20) (gene dapF1; gene dapF1) [Miura 2013]
Natural substrates and products in Kitasatospora setae KM-6054: LL-2,6-Diaminoheptanedioate <=> meso-Diaminoheptanedioate [Miura 2013]
Substrates and products in Kitasatospora setae KM-6054: no activity with DD-2,6-diaminoheptanedioate. Development of a simple method using thin-layer chromatography, in methanol/water (64:36) and with ninhydrin detection, and chiral column chromatography to allow preparation of pure diaminopimelate isomers and detect products, respectively, overview [Miura 2013]

Protein in Brevibacillus laterosporus / Geobacillus stearothermophilus / Niallia circulans / Paenibacillus macerans / Paenibacillus polymyxa / Virgibacillus pantothenticus: studied in [Bartlett 1985]
Substrates and products in Brevibacillus laterosporus / Geobacillus stearothermophilus / Niallia circulans / Paenibacillus macerans / Paenibacillus polymyxa / Virgibacillus pantothenticus: LL-2,6-Diaminoheptanedioate -> meso-Diaminoheptanedioate [Bartlett 1985]

Natural substrates and products in Priestia megaterium CII 19: LL-2,6-Diaminoheptanedioate -> ? (enzyme of Lys biosynthesis) [Chatterjee 1982]
Substrates and products in Priestia megaterium CII 19: LL-2,6-Diaminoheptanedioate -> meso-Diaminoheptanedioate [Chatterjee 1982]

Protein in unclassified Bacteria: Mixed rumen bacteria [El-Waziry 1996]
Substrates and products in unclassified Bacteria: LL-2,6-Diaminoheptanedioate -> meso-Diaminoheptanedioate [El-Waziry 1996]

Protein in Chlamydomonas sp. / Glycine max / Nicotiana tabacum: studied in [Chatterjee 1994]
Substrates and products in Chlamydomonas sp. / Glycine max / Nicotiana tabacum: LL-2,6-Diaminoheptanedioate -> meso-Diaminoheptanedioate [Chatterjee 1994]

Protein in Brevibacterium linens: studied in [Chatterjee 1998]
Organism in Brevibacterium linens: natural excretor of lysine, lysine-overproducing homoserine auxotroph strain and its auxotrophic and multi-analogue-resistant high-yielding mutant AEC NV 20r50 [Chatterjee 1998]

Protein in Corynebacterium glutamicum ATCC 13032 / DSM 20300 / JCM 1318 / LMG 3730 / NCIMB 10025: dapF (Q8NP73) [Sagong 2017]
Natural substrates and products in Corynebacterium glutamicum ATCC 13032 / DSM 20300 / JCM 1318 / LMG 3730 / NCIMB 10025: LL-2,6-Diaminoheptanedioate <=> meso-Diaminoheptanedioate [Sagong 2017]

Protein in no activity in Bacillus globisporus / no activity in Bacillus pasteurii: studied in [Bartlett 1985]

Protein in no activity in Bacillus sphaericus: studied in [Bartlett 1985, Schrumpf 1991]

References:
[Adams 1972] Adams, E. Amino acid racemases and epimerases (1972), The Enzymes, 3rd Ed. (Boyer, P. D. , ed. ), 6, 479-507.
[Withe 1969] Withe, P.J.; Lejeune, B.; Work, E. Assay and properties of diaminopimelate epimerase from Bacillus megaterium (1969), Biochem. J., 113, 589-601.
[Tyagi 1982] Tyagi, V.V.S.; Henke, R.R.; Farkas, W.R. Occurence of diaminopimelic epimerase in maize (1982), Biochim. Biophys. Acta, 719, 363-369.
[Bartlett 1985] Bartlett, A.T.M.; White, P.J. Species of Bacillus that make a vegetative peptidoglycan containing lysine lack diaminopimelate epimerase but have diaminopimelate dehydrogenase (1985), J. Gen. Microbiol., 131, 2145-2152.
[Chatterjee 1982] Chatterjee, S.P.; White, P.J. Activities and regulation of the enzymes of lysine biosynthesis in a lysine-excreting strain of Bacillus megaterium (1982), J. Gen. Microbiol., 128, 1073-1081.
[Misono 1980] Misono, H.; Soda, K. Determination of meso-alpha,epsilon-diaminopimelate with meso-alpha,epsilon-diaminopimelate D-dehydrogenase (1980), Agric. Biol. Chem., 44, 2125-2128.
[Weir 1989] Weir, A.N.C.; Bucke, C.; Holt, G.; Lilly, M.D.; Bull, A.T. A high-performance liquid chromatography method for the simultaneous assay of diaminopimelate epimerase and decarboxylase (1989), Anal. Biochem., 180, 298-302.
[Schrumpf 1991] Schrumpf, B.; Schwarzer, A.; Kalinowski, J.; Puhler, A.; Eggeling, L.; Sahm, H. A functionally split pathway for lysine synthesis in Corynebacterium glutamicum (1991), J. Bacteriol., 173, 4510-4516.
[El-Waziry 1996] El-Waziry, A.M.; Onodera, R. In vitro metabolism of the stereoisomers of 2,6-diaminopimelic acid by mixed rumen protozoa and bacteria (1996), Curr. Microbiol., 33, 306-311.
[Chatterjee 1994] Chatterjee, S.P.; Singh, B.K.; Gilvarg, C. Biosynthesis of lysine in plants: the putative role of meso-diaminopimelate dehydrogenase (1994), Plant Mol. Biol., 26, 285-290.
[Chatterjee 1998] Chatterjee, M. Lysine production by Brevibacterium linens and its mutants: activities and regulation of enzymes of the lysine biosynthetic pathway (1998), Folia Microbiol. (Praha), 43, 141-146.
[Usha 2006] Usha, V.; Dover, L.G.; Roper, D.L.; Lloyd, A.J.; Besra, G.S. Use of a codon alteration strategy in a novel approach to cloning the Mycobacterium tuberculosis diaminopimelic acid epimerase (2006), FEMS Microbiol. Lett., 262, 39-47.
[Usha 2008] Usha, V.; Dover, L.G.; Roper, D.L.; Besra, G.S. Characterization of Mycobacterium tuberculosis diaminopimelic acid epimerase: paired cysteine residues are crucial for racemization (2008), FEMS Microbiol. Lett., 280, 57-63.
[Pillai 2009] Pillai, B.; Moorthie, V.A.; van Belkum, M.J.; Marcus, S.L.; Cherney, M.M.; Diaper, C.M.; Vederas, J.C.; James, M.N. Crystal structure of diaminopimelate epimerase from Arabidopsis thaliana, an amino acid racemase critical for l-lysine biosynthesis (2009), J. Mol. Biol., 385, 580-594.
[Usha 2009] Usha, V.; Dover, L.G.; Roper, D.I.; Fuetterer, K.; Besra, G.S. Structure of the diaminopimelate epimerase DapF from Mycobacterium tuberculosis (2009), Acta Crystallogr. Sect. D, 65, 383-387.
[Park 2013] Park, J.; Lee, W.; Song, J.; Kim, S.; Lee, J.; Cheong, C.; Kim, H. Purification, crystallization and preliminary X-ray crystallographic analysis of diaminopimelate epimerase from Acinetobacter baumannii (2013), Acta Crystallogr. Sect. F, 69, 42-44.
[Miura 2013] Miura, H.; Hori, K.; Sasaki, Y.; Inahashi, Y.; Yagisawa, Y.; Fujita, N.; Omura, S.; Takahashi, Y. Simple analytic method of diaminopimelate epimerase activity (2013), J. Biosci. Bioeng., 116, 253-255.
[Liechti 2018] Liechti, G.; Singh, R.; Rossi, P.; Gray, M.; Adams, N.; Maurelli, A. Chlamydia trachomatis dapF encodes a bifunctional enzyme capable of both D-glutamate racemase and diaminopimelate epimerase activities (2018), mBio, 9, e00204-18 .
[Sagong 2017] Sagong, H.Y.; Kim, K.J. Structural basis for redox sensitivity in Corynebacterium glutamicum diaminopimelate epimerase an enzyme involved in L-lysine biosynthesis (2017), Sci. Rep., 7, 42318 .